Subunit: CLCN7
Organism: Homo sapiens

Complexes listed under this subunit:
- CLCN7-OSTM1 chloride channel complex: CLCN7 x2, OSTM1 x2 [ComplexPortal, PDB; PMID 21527911, 32851177, 14755292; PDB:9g6d, PDB:8hvt, PDB:7cq6, PDB:7bxu, PDB:7cq5, PDB:9g6e, PDB:8HVT, PDB:7jm7]